Nuclear Receptor Coregulators in Cancer Biology
Nuclear Receptor Coregulators in Cancer Biology. Bert W. O’Malley, et al. Cancer Res. ;69(21):8217-8222. PMC2783444, F1

Left panel: Coactivator (e.g., SRC-3/AIB1) regulates the coordinate expression of multiple downstream genes (ER-responsive; E2F1-responsive; Her-2 responsive; NF-κB responsive; and protein kinase [P13K/AKT] responsive). These TF-responsive genes are all required for proliferation and metastasis of cancer cells. Targeting the individual pathways by using SERMS/aromatase inhibitors (for ER) or Herceptin (for Her-2/neu) only inhibits one or two pathways (for combinations). Cancer growth is then slowed, but the other pathways are upregulated to compensate, thereby producing eventual resistance to the therapy.Right panel: If the coactivator is targeted and its function inhibited, simultaneous suppression of all pathways occurs. This scenario blocks alternate pathway compensatory upregulation, decreasing the onset of eventual drug resistance.
